CCL3L1
Organism: Homo sapiens
Identifier: P16619
Protein name: C-C motif chemokine 3-like 1

Regulation collected from pathway and interaction resources:
- FOXL2 (Forkhead box protein L2) activates CCL3L1 [SPIKE; PMID 17360647]
- FOXP3 (Forkhead box protein P3) regulates transcription of CCL3L1 [HTRIdb; PMID 20554955]
- TBX21 (T-box transcription factor TBX21) induces transcription of CCL3L1 [CytReg; PMID 16473879]
- Transcription factors without a cited paper, each regulates transcription of CCL3L1: FOXL2 [TFe, DoRothEA confidence A]
- Binding partners, no direction known: DPP4 [HINT, HPRD; PMID 10961862, 11390394]; FOS [KEGG]; IRF5 [KEGG]; NFKB1 [KEGG]

Intercellular roles and location: extracellular, ligand, secreted